gerAA to gerAC operon
Bacillus subtilis 168, SubtiWiki

Genes in order:
1. gerAA (BSU_33050): part of the nutrient-gated GerAA-GerAB-GerAC ion channel
2. gerAB (BSU_33060): alanine sensor of the nutrient-gated GerAA-GerAB-GerAC ion channel
3. gerAC (BSU_33070): part of the nutrient-gated GerAA-GerAB-GerAC ion channel

Sigma factor: sigF, sigG
Repressed by: spoVT
